MNXR117392: rhamnogalacturonan endolyase

Reaction: 4-deoxy-4,5-unsaturated alpha-D-galactopyranosyluronate-[rhamnogalacturonan I oligosaccharide] + [rhamnogalacturonan I oligosaccharide]-alpha-L-rhamnose = a rhamnogalacturonan type I + H2O
Not balanced or not checked.
EC numbers: 4.2.2.23 (rhamnogalacturonan endolyase)

The same reaction in each source database:
- MetaCyc RXN-12173: a rhamnogalacturonan type I + H2O => [rhamnogalacturonan I oligosaccharide]-alpha-L-rhamnose + 4-deoxy-4,5-unsaturated alpha-D-galactopyranosyluronate-[rhamnogalacturonan I oligosaccharide]
